# ybfO

Organism: Bacillus subtilis 168
Source: DBTBS 4.1

Genes
Genes Synonyms Direction Genome position Function COG ID
ybfO
+ 249979..251319 COG2312R

Operon evidence: Genome analysis
Reference:

Promoters

Binding factor Regulation Location Absolute position Binding seq.(cis-element) Experimental evidence
SigW Promoter ND 249911..249949 GAAAAGGAAACTTTTTCTATATCTATCTCGTAATGACTA Cao M, et al. (2002): ROMA AR RG
Cao M, et al. (2002): AR

Terminator

Terminator sequence Absolute position Position from stop codon Free energy [kcal/mol] Downstream of
CGGTGTCCCCTGTGGTAAACAGGGGATTTTTACATATCGCA
     >>>>>>>>     <<<<<<<<
251326..251346
7..27
-16.9
ybfO
